N-Myr-HDAPIGYD
Mus musculus, Comparative Toxicogenomics Database, MeSH C533726

Effects on cell and tissue processes:
- N-Myr-HDAPIGYD results in increased negative regulation of calcium ion transmembrane transport via high voltage-gated calcium channel, in Myocytes, Cardiac (PMID 31173149)
